ModelSEED biochemistry: compounds

2-hydroxy-3-methylpentanoate (cpd44671): formula C6H11O3, charge -1, mass 131.151; SMILES CCC(C)C(O)C(=O)[O-]; InChIKey RILPIWOPNGRASR-UHFFFAOYSA-M; synonyms 2-hydroxy-4-methylpentanoic acid; 2-hydroxyisohexanoic acid; hydroxyisocaproic acid; leucic acid; leucinic acid; MetaCyc CPD-25859
a 3-hydroxy fatty acid (cpd44673): synonyms 3-OH fatty acid; beta-OH fatty acid; beta-hydroxy fatty acid; MetaCyc 3-Hydroxy-Fatty-Acids
a secondary metabolite (cpd44674): MetaCyc Secondary-Metabolites
a peroxide (cpd44675): formula O2R2, charge 0; SMILES *OO*; MetaCyc Peroxides
an organic heterocyclic compound (cpd44676): MetaCyc Organic-heterocyclic-compound
12-HHTrE (cpd44677): formula C17H27O3, charge -1, mass 279.398; SMILES CCCCC[C@H](O)/C=C/C=C/C/C=C\CCCC(=O)[O-]; InChIKey KUKJHGXXZWHSBG-WBGSEQOASA-M; synonyms (5Z,8E,10E)-12-hydroxyheptadeca-5,8,10-trienoate; 12-hydroxy-5,8,10-heptadecatrienoate; MetaCyc 12-HHTrE
8-HETrE (cpd44679): formula C20H33O3, charge -1, mass 321.479; SMILES CCCCC/C=C\C/C=C\C=C\C(O)CCCCCCC(=O)[O-]; InChIKey SKIQVURLERJJCK-SFULQBOPSA-M; synonyms (+/-)8-HETrE; (9E,11Z,14Z)-8-hydroxyeicosa-9,11,14-trienoate; (9E,11Z,14Z)-8-hydroxyicosa-9,11,14-trienoate; 8-hydroxy-9E,11Z,14Z-eicosatrienoate; 8-hydroxy-9E,11Z,14Z-icosatrienoate; MetaCyc 8-HETrE
15-HETrE (cpd44680): formula C20H33O3, charge -1, mass 321.479; SMILES CCCCCC(O)/C=C/C=C\C/C=C\CCCCCCC(=O)[O-]; InChIKey IUKXMNDGTWTNTP-RHDCIPCHSA-M; synonyms (+/-)15-HETrE; (8Z,11Z,13E)-15-hydroxyeicosa-8,11,13-trienoate; (8Z,11Z,13E)-15-hydroxyicosa-8,11,13-trienoate; 15-hydroxy-8Z,11Z,13E-eicosatrienoate; 15-hydroxy-8Z,11Z,13E-icosatrienoate; 15-hydroxyeicosa-8Z,11Z,13E-trienoate; 15-hydroxyicosa-8Z,11Z,13E-trienoate; MetaCyc 15-HETrE
5-HETrE (cpd44681): formula C20H33O3, charge -1, mass 321.479; SMILES CCCCCCCC/C=C\C/C=C\C=C\C(O)CCCC(=O)[O-]; InChIKey LSADDRSUZRRBAN-SRMUOKRHSA-M; synonyms (+/-)5-HETrE; (6E,8Z,11Z)-5-hydroxyeicosa-6,8,11-trienoate; (6E,8Z,11Z)-5-hydroxyicosa-6,8,11-trienoate; 5-hydroxy-6E,8Z,11Z-eicosatrienoate; 5-hydroxy-6E,8Z,11Z-icosatrienoate; MetaCyc 5-HETrE
12-HETrE (cpd44682): formula C20H33O3, charge -1, mass 321.479; SMILES CCCCC/C=C\CC(O)/C=C/C=C\CCCCCCC(=O)[O-]; InChIKey YYIXZLMPKIFFGQ-VHBNVGGOSA-M; synonyms (+/-)12-HETrE; (8Z,10E,14Z)-12-hydroxyicosa-8,10,14-trienoate; 12-hydroxy-(8Z,10E,14Z)-eicosatrienoate; 12-hydroxy-(8Z,10E,14Z)-icosatrienoate; MetaCyc 12-HETrE
a prostanoid (cpd44683): MetaCyc Prostanoids
a leukotriene (cpd44684): MetaCyc Leukotrienes
an eoxin (cpd44685): MetaCyc Eoxins
a N-acetyl-D-glucosaminyl-polyepetide (cpd44686): MetaCyc CPD-10156
a resolvin (cpd44687): MetaCyc Resolvins
a lipoxin (cpd44688): MetaCyc Lipoxins
an antibiotic (cpd44689): MetaCyc Antibiotics
an HDoHE (cpd44690): synonyms a hydroxydocosahexaenoic acid; an HDHA; hydroxydocosahexaenoate; MetaCyc HDoHE
an acceptor (cpd44691): MetaCyc Acceptors
an icosanoid (cpd44692): synonyms an eicosanoid; MetaCyc Icosanoids
a diHDoHE (cpd44693): synonyms a DiHDHA; a dihydroxydocosahexaenoate; a dihydroxydocosahexaenoic acid; MetaCyc DiHDoHE
a single stranded DNA-YedK thiazolidine linkage (cpd44694): formula C18H26NO20P4R5S, charge -4; SMILES *OP(=O)([O-])OC[C@H]1O[C@@H](*)C[C@@H]1OP(=O)([O-])OC[C@@H](O)[C@H](CC1NC(C(*)=O)CS1)OP(=O)([O-])OC[C@H]1O[C@@H](*)C[C@@H]1OP(=O)([O-])O*; synonyms DNA-YedK cross-link; MetaCyc a-single-stranded-DNA-YedK-thiazolidine-; reaction: N-terminal-L-cysteine + a single stranded DNA with ring-opened apurinic/apyrimidinic site <=> H2O + H+ + a single stranded DNA-YedK thiazolidine linkage (rxn60174)
a specialized pro-resolving mediator (cpd44695): synonyms an SPM; MetaCyc SPMs
a pseudo compound (cpd44696): MetaCyc Pseudo-Compounds
a macrocycle (cpd44697): MetaCyc Macrocycles
a compound with gamma-glutamate (cpd44698): formula C5H7NO3R2, charge 0; SMILES *[NH2+]C(CCC(*)=O)C(=O)[O-]; MetaCyc Compound-With-Gamma-Glutamyl
an acyl phosphatidylglycerol (n-C14:1) (cpd44699): formula C35H61O11PR, charge -1; SMILES *C(=O)OC[C@H](O)COP(=O)([O-])OC[C@@H](COC(=O)CCCCCCCCC/C=C/CC)OC(=O)CCCCCCCCC/C=C/CC; MetaCyc CPD0-2196
a tetradecenoyl-CoA (n-C14:1CoA) (cpd44700): formula C35H56N7O17P3S, charge -4, mass 971.845; SMILES CCCCCCC=CCCCCCC(=O)SCCNC(=O)CCNC(=O)[C@H](O)C(C)(C)COP(=O)([O-])OP(=O)([O-])OC[C@H]1O[C@@H](n2cnc3c(N)ncnc32)[C@H](O)[C@@H]1OP(=O)([O-])[O-]; InChIKey JPIHVKICKVPFFY-QSGBVPJFSA-J; MetaCyc CPD0-2228
an avermectin analogue (cpd44701): MetaCyc Avermectin-Analogues
a hexadecenoyl-CoA (n-C16:1CoA) (cpd44703): formula C37H60N7O17P3S, charge -4, mass 999.899; SMILES CCCCCC/C=C/CCCCCCCC(=O)SCCNC(=O)CCNC(=O)[C@H](O)C(C)(C)COP(=O)([O-])OP(=O)([O-])OC[C@H]1O[C@@H](n2cnc3c(N)ncnc32)[C@H](O)[C@@H]1OP(=O)([O-])[O-]; InChIKey QBYOCCWNZAOZTL-HQCBLXLFSA-J; MetaCyc CPD0-2186
oxomaritinamine (cpd44704): formula C16H20NO3, charge 1, mass 273.331; SMILES COc1cc2c(cc1O)C[NH+]1CCC23CCC(=O)CC13; InChIKey PYHUCQARENXJND-UHFFFAOYSA-O; MetaCyc CPD-19425
an aureolic acid (cpd44705): synonyms an aureolate; MetaCyc Aureolic-Acids
an octadecenoyl-CoA (n-C18:1CoA) (cpd44706): formula C39H64N7O17P3S, charge -4, mass 1027.953; SMILES CCCCCCCCCCCCCCCC=CC(=O)SCCNC(=O)CCNC(=O)[C@H](O)C(C)(C)COP(=O)([O-])OP(=O)([O-])OC[C@H]1O[C@@H](n2cnc3c(N)ncnc32)[C@H](O)[C@@H]1OP(=O)([O-])[O-]; InChIKey NBCCUIHOHUKBMK-LFZQUHGESA-J; MetaCyc CPD0-2227
an orthosomycin (cpd44707): MetaCyc Orthosomycins
a [glycerolipid]-(9Z,12Z)-hexadeca-9,12-dienoate (cpd44708): formula C16H27OR, charge 0; SMILES *C(=O)CCCCCCC/C=C\C/C=C\CCC; MetaCyc CPD-17578
a nucleic acid component (cpd44710): MetaCyc All-Nucleosides
gum arabic arabinogalactan (cpd44711): synonyms an acacia arabinogalactan type II; MetaCyc Gum-Arabic
a larch arabinogalactan (cpd44712): formula C64H106O54R2, charge 0; SMILES *O[C@@H]1O[C@H](CO[C@@H]2O[C@H](CO)[C@H](O[C@@H]3O[C@@H](CO)[C@H](O)[C@H]3O)[C@H](O)[C@H]2O)[C@H](O)[C@H](O[C@@H]2O[C@H](CO)[C@H](O)[C@H](O[C@@H]3O[C@H](CO)[C@H](O)[C@H](O[C@@H]4O[C@H](CO)[C@H](O)[C@H](OC5O[C@H](CO[C@@H]6O[C@H](CO[C@@H]7O[C@H](CO)[C@H](O)[C@H](O[C@@H]8O[C@@H](CO)[C@H](O)[C@H]8O)[C@H]7O)[C@H](O)[C@H](O)[C@H]6O)[C@H](O)[C@H](OC6O[C@H](CO)[C@H](O)[C@H](O*)[C@H]6O)[C@H]5O)[C@H]4O)[C@H]3O)[C@H]2O)[C@H]1O; synonyms a larch arabinogalactan type II; larch AG; MetaCyc Larch-AG
a xylarate (cpd44713): MetaCyc Xylarates
a S-3-hydroxyacyl-N-acylthioethanolamine (cpd44714): formula C6H9NO3R2S, charge 0; SMILES *C(=O)NCCSC(=O)CC(*)O; MetaCyc S-3-HYDROXYACYL-N-ACYLTHIOETHANOLAMINE
a plant arabinogalactan-[protein] (cpd44715): synonyms a plant [protein]-arabinogalactan; MetaCyc CPD-14577
a phthiocerol B (cpd44716): formula C27H55O3R, charge 0; SMILES *CCCCCCCCCCCCCCCC(O)CC(O)CCCCC(C)C(C)OC; MetaCyc Phthiocerol-B
a polymeric compound (cpd44717): MetaCyc Polymeric-Compounds
a oxygen substituted quinate (cpd44718): MetaCyc Oxygen-Substituted-Quinates
a phthiocerol A (cpd44719): formula C28H57O3R, charge 0; SMILES *CCCCCCCCCCCCCCC[C@@H](O)C[C@H](O)CCCC[C@H](C)[C@@H](CC)OC; MetaCyc Phthiocerol-A
a fatty acyl-CoA (cpd44720): MetaCyc Fatty-Acyl-CoAs
a hydrocarbon (cpd44721): MetaCyc Hydrocarbons
a 1-acyl-sn-glycero-3-phosphoglycerol (n-C16:1) (cpd44723): formula C22H42O9P, charge -1, mass 481.542; SMILES CCCCCCC=CCCCCCCCC(=O)OC[C@@H](O)COP(=O)([O-])OC[C@@H](O)CO; InChIKey JSKJPUCKVIJTKI-LEWJYISDSA-M; MetaCyc CPD0-2169
dehydrodiconiferyl acid carboxylate (cpd44724): formula C20H16O8, charge -2, mass 384.342; SMILES COc1cc(C2Oc3c(OC)cc(/C=C/C(=O)[O-])cc3C2C(=O)[O-])ccc1O; InChIKey JTHPLBUVRLOJBB-ZZXKWVIFSA-L; synonyms 5-[(1E)-2-carboxyeth-1-en-1-yl]-2-(4-hydroxy-3-methoxyphenyl)-7-methoxy-2,3-dihydro-1-benzofuran-3-carboxylate; DCA-CC; MetaCyc CPD-18970
N-acetyl-DL-serine (cpd44725): formula C4H5NO5, charge -2, mass 147.087; SMILES O=C([O-])NC(CO)C(=O)[O-]; InChIKey CXTTUMKHXPLNLZ-UHFFFAOYSA-L; synonyms acetyl-DL-serine; MetaCyc N-Acetyl-DL-Serine
nipecotate (cpd44726): formula C6H11NO2, charge 0, mass 129.158; SMILES O=C([O-])C1CCC[NH2+]C1; InChIKey XJLSEXAGTJCILF-UHFFFAOYSA-N; synonyms nipecotic acid; piperidine-3-carboxylate; MetaCyc piperidine-3-carboxylate
a ureido compound (cpd44727): synonyms a (carbamoylamino) compound; MetaCyc Ureido-Compounds
a radical (cpd44728): synonyms a free radical; MetaCyc Radicals
a non-metabolic compound (cpd44729): MetaCyc Non-Metabolic-Compounds
a lomaiviticin (cpd44730): MetaCyc Lomaiviticins
a cobamide upper ligand (cpd44731): MetaCyc Cobamide-Upper-Ligands
a1-tetradec-7-enoyl-sn-glycerol 3-phosphate (cpd44732): formula C17H31O7P, charge -2, mass 378.401; SMILES CCCCCC/C=C\CCCCCC(=O)OC[C@@H](O)COP(=O)([O-])[O-]; InChIKey ABWKYTQKHWCOFM-XITLMJRVSA-L; MetaCyc CPD0-2122
a nonphenolic arylglycerol beta-aryl ether lignin fragment (cpd44733): formula C17H18O6R2, charge 0; SMILES *Oc1ccc(C(O)C(CO)Oc2ccc(*)cc2OC)cc1OC; MetaCyc CPD-18518
a venturicidin (cpd44734): MetaCyc CPD-11927
a very long chain 3-oxo-fatty acid (cpd44735): formula C25H46O3R, charge -1; SMILES *CCCCCCCCCCCCCCCCCCCCCCC(=O)CC(=O)[O-]; synonyms a 3-oxo-very long chain-fatty acid; MetaCyc Very-Long-Chain-3-Oxo-fatty-Acids
trans-2,3-dihydro-3-hydroxyanthranilate (cpd44736): formula C7H9NO3, charge 0, mass 155.153; SMILES [NH3+]C1C(C(=O)[O-])=CC=CC1O; InChIKey XBTXTLKLSHACSS-UHFFFAOYSA-N; synonyms 6-amino-5-hydroxycyclohexane-1,3-diene-1-carboxylate; trans-2,3-dihydro-3-hydroxyanthranilic acid; MetaCyc Trans-23-dihydro-3-hydroxyanthranilate
an inorganic mineral (cpd44737): MetaCyc Inorganic-Minerals
a pyruvoyl-[protein] (cpd44738): formula C3H3O2R, charge 0; SMILES *C(=O)C(C)=O; MetaCyc Pyruvoyl-Protein; reaction: H2O + a (2-aminoprop-2-enoyl)-[protein] <=> NH3 + a pyruvoyl-[protein] (rxn59042)
an inorganic salt (cpd44739): MetaCyc Inorganic-Salts
an organooxygen compound (cpd44740): MetaCyc Organooxygen-Compounds
a lignin--acetylated glucuronoxylan complex (cpd44741): formula C35H43O35R3, charge -4; SMILES *OC(=O)[C@H]1O[C@H](O[C@H]2[C@H](O*)OC[C@@H](O[C@@H]3OC[C@@H](O[C@@H]4OC[C@@H](O[C@@H]5OC[C@@H](O*)[C@H](OC(=O)[O-])[C@H]5O)[C@H](OC(=O)[O-])[C@H]4O[C@H]4O[C@H](C(=O)[O-])[C@@H](O)[C@H](O)[C@H]4O)[C@H](O)[C@H]3OC(=O)[O-])[C@@H]2O)[C@H](O)[C@@H](O)[C@@H]1O; MetaCyc Lignin-Acetylated-Glucuronoxylan; reaction: H+ + Glucuronoxylans + a lignin <=> H2O + a lignin--acetylated glucuronoxylan complex (rxn58727)
a docosahexaenoate-derived metabolite (cpd44743): synonyms a DHA-derived metabolite; MetaCyc DHA-Derived-Metabolites
a mature peptidoglycan (Selenomonas ruminantium) (cpd44744): formula C84H137N16O40R, charge -2; SMILES *O[C@H]1[C@H](O)[C@@H](NC(C)=O)[C@H](O[C@H]2[C@H](O[C@H](C)C(=O)N[C@@H](C)C(=O)N(CCCCC[NH3+])[C@H](CCC(=O)N[C@@H](CCC[C@H]([NH3+])C(=O)[O-])C(=O)N[C@H](C)C(=O)[O-])C(=O)[O-])[C@@H](NC(C)=O)[C@H](O[C@H]3[C@H](O)[C@@H](NC(C)=O)[C@H](O[C@@H]4C5COC(O5)[C@H](NC(C)=O)[C@H]4O[C@H](C)C(=O)N[C@@H](C)C(=O)N(CCCCC[NH3+])[C@H](CCC(=O)N[C@@H](CCC[C@H]([NH3+])C(=O)[O-])C(=O)N[C@H](C)C(=O)[O-])C(=O)[O-])O[C@@H]3CO)O[C@@H]2CO)O[C@@H]1CO; MetaCyc Selenomonas-ruminantium-peptidoglycan
a (mannosyl)4-(N-acetylglucosaminyl)2-diphosphodolichol (cpd44745): formula C120H198N2O37P2, charge -2, mass 2322.823; SMILES CC(=O)N[C@H]1[C@H](O[C@H]2[C@H](O)[C@@H](NC(C)=O)C(OP(=O)([O-])OP(=O)([O-])OCC[C@@H](C)CC/C=C(/C)CC/C=C(/C)CC/C=C(/C)CC/C=C(/C)CC/C=C(/C)CC/C=C(/C)CC/C=C(/C)CC/C=C(/C)CC/C=C(/C)CC/C=C(/C)CC/C=C(/C)CC/C=C(/C)CC/C=C(\C)CC/C=C(\C)CCC=C(C)C)O[C@@H]2CO)O[C@H](CO)[C@@H](O[C@@H]2O[C@H](CO[C@H]3O[C@H](CO)[C@@H](O)[C@H](O)[C@@H]3O)[C@@H](O)[C@H](O[C@H]3O[C@H](CO)[C@@H](O)[C@H](O)[C@@H]3O[C@H]3O[C@H](CO)[C@@H](O)[C@H](O)[C@@H]3O)[C@@H]2O)[C@@H]1O; InChIKey ZPOXKQAYDHFPSN-XHVDLTGBSA-L; synonyms an {alpha-D-mannosyl-(1->2)-alpha-D-mannosyl-(1->3)-[alpha-D-mannosyl-(1,6)]-beta-D-mannosyl-(1->4)-N-acetyl-beta-D-glucosaminyl-(1->4)-N-acetyl-D-glucosaminyl}diphosphodolichol; MetaCyc CPD-5163
an asperparaline (cpd44746): MetaCyc Asperparalines
a spinosyn (cpd44747): synonyms an A83543 factor; MetaCyc Spinosyns
an organoarsenic compound (cpd44748): MetaCyc Organoarsenics
a derivative of n-3 polyunsaturated fatty acid (cpd44749): synonyms a derivative of n-3 PUFA; MetaCyc N-3-PUFA-Derivatives